yhfQ
Bacillus subtilis 168, DBTBS 4.1

Genes
Genes Synonyms Direction Genome position Function COG ID
yhfQ
+ 1107733..1108704 COG4594P

Operon evidence: downstream genes are on the opposite strand
Reference: Baichoo N, et al. (2002), Genbank Y14084

Promoters

Binding factor Regulation Location Absolute position Binding seq.(cis-element) Experimental evidence
Fur Negative ND 1107640..1107689 TAAAAATAATTGGTGATAATGATTCTCATTCCGTGTTATACTACTCTTGG Baichoo N, et al. (2002): FT

Terminator

Terminator sequence Absolute position Position from stop codon Free energy [kcal/mol] Downstream of
GAAAAGACAGGCAAACGCCTGTCTTTTTCTTATTTGAT
     >>>>>>>    <<<<<<<
1108712..1108729
8..25
-14.1
yhfQ
